Pathway figure: Contribution of Mitochondria to Insulin Secretion by Various Secretagogues
Paper: Contribution of Mitochondria to Insulin Secretion by Various Secretagogues. Petr Ježek, et al. Antioxid Redox Signal.  May 2022;36(13-15):920-952. PMC9125579, F4
Text mining of the figure suggests these Homo sapiens genes: MAL, MCU, CA1, TRPC1

Caption: Mitochondrial versus cytosolic Ca2+ oscillations and their ability to activate matrix dehydrogenases. Action potential firing is reflected by cytosolic Ca2+ oscillations, which determine the steady-state increase in matrix [Ca2+]m with superimposed [Ca2+]m oscillations and concomitant activation of matrix dehydrogenases. Activation due to the PKA pathway is also indicated, demonstrating phosphorylation (red circles) of (i) IF1 hypothetically forming bridges (yellow) between the neighboring dimers of the ATP synthase within a row of dimers (four dimers are depicted with the indicated H+ backflow that leads to ATP synthesis); (ii) NCLX promoting activation via the ΔΨm decrease; (iii) KATP channels (setting their sensing of ATP to ∼1 mM [ATP]); (iv) CaV channels, thus activating them. Similarly, the EPAC2A pathway (“EPAC”) reportedly activates TRPM2 and RyR. The dashed arrows, pointing to NADH, illustrate the sites where NAD+ is made from NADH due to pyruvate redox shuttles (). CaV, voltage-dependent Ca2+ channels; EPAC, exchange proteins directly activated by cAMP; FUM, fumarate; IC, isocitrate; MAL, malate; NCLX, mitochondrial sodium calcium exchanger; RyR, ryanodine receptor; SUCC, succinate.
